ctr9 (ZFIN:ZDB-GENE-030131-3782)
Organism: Danio rerio
Type: Gene Ontology causal activity model

Annotated activities:
- ctr9 acts causally upstream of or within somitogenesis [PMID 17721442]
- ctr9 acts causally upstream of or within pigmentation [PMID 17721442]
- ctr9 acts causally upstream of or within neural crest cell development [PMID 17721442]
Other statements:
- ctr9 (located in nucleus) [PMID 21338598]
- ctr9 (part of Cdc73/Paf1 complex) [PMID 21338598]